MNXR187712: acyl-CoA hydrolase

Reaction: H(+) + firefly D-luciferin + CoA = D-firefly luciferyl-CoA + H2O
Mass and charge balanced.
Compounds:
- H(+) (MNXM1; mnx:PROTON), H, charge 1, SMILES [H+]
- firefly D-luciferin (MNXM3700; chebi:58038), C11H7N2O3S2, charge -1, SMILES O=C([O-])[C@H]1CSC(C2=NC3=CC=C(O)C=C3S2)=N1
- CoA (MNXM727276; chebi:57287), C21H32N7O16P3S, charge -4, SMILES CC(C)(COP(=O)([O-])OP(=O)([O-])OC[C@H]1O[C@@H](N2C=NC3=C2N=CN=C3N)[C@H](O)[C@@H]1OP(=O)([O-])[O-])[C@@H](O)C(=O)NCCC(=O)NCCS
- D-firefly luciferyl-CoA (MNXM818571; metacycM:CPD-20211), C32H38N9O18P3S3, charge -4, SMILES CC(C)(COP(=O)([O-])OP(=O)([O-])OC[C@H]1O[C@@H](N2C=NC3=C2N=CN=C3N)[C@H](O)[C@@H]1OP(=O)([O-])[O-])[C@@H](O)C(=O)NCCC(=O)NCCSC(=O)[C@H]1CSC(C2=NC3=CC=C(O)C=C3S2)=N1
- H2O (WATER; mnx:WATER), H2O, charge 0, SMILES [H]O[H]
EC numbers: 3.1.2.20 (acyl-CoA hydrolase)

The same reaction in each source database:
- MetaCyc RXN-18840: D-firefly luciferyl-CoA + H2O => D-firefly luciferin + coenzyme A + H+
- ModelSEED rxn47914: H2O + D-firefly luciferyl-CoA = CoA + H+ + Photinus luciferin
